Arginine
Pimephales promelas, Comparative Toxicogenomics Database, MeSH D001120

Effects on cell and tissue processes:
- [N-(1,3-dimethylbutyl)-N'-phenyl-p-phenylenediamine quinone affects amino acid metabolic process] which results in decreased abundance of Arginine, in Gills (PMID 37451416)
- [N-(1,3-dimethylbutyl)-N'-phenyl-p-phenylenediamine quinone affects amino acid metabolic process] which results in increased abundance of Arginine, in Liver (PMID 37451416)
